JWS Online model liebal1


The SBML for this model was obtained from the BioModels database (BioModels ID: BIOMD0000000459) Biomodels notes: Figure 3c of the reference publication has been reproduced. Beta-galactosidase (lacz) activity at different values of IPTG (100M, 200M and 1000M) is observed in plot. The SED-ML file for this corresponding simulation can be downloaded (see below). JWS Online curation: This model was curated by reproducing the figures as described in the BioModels Notes. No additional changes were made.

Proteolysis of beta-galactosidase following SigmaB activation in Bacillus subtilis.

  • Ulf W Liebal
  • Praveen K Sappa
  • Thomas Millat
  • Leif Steil
  • Georg Homuth
  • Uwe Völker
  • Olaf Wolkenhauer
Mol Biosyst 2012; 8 (6): 1806-1814
Abstract
In Bacillus subtilis the σ(B) mediated general stress response provides protection against various environmental and energy related stress conditions. To better understand the general stress response, we need to explore the mechanism by which the components interact. Here, we performed experiments in B. subtilis wild type and mutant strains to test and validate a mathematical model of the dynamics of σ(B) activity. In the mutant strain BSA115, σ(B) transcription is inducible by the addition of IPTG and negative control of σ(B) activity by the anti-sigma factor RsbW is absent. In contrast to our expectations of a continuous β-galactosidase activity from a ctc::lacZ fusion, we observed a transient activity in the mutant. To explain this experimental finding, we constructed mathematical models reflecting different hypotheses regarding the regulation of σ(B) and β-galactosidase dynamics. Only the model assuming instability of either ctc::lacZ mRNA or β-galactosidase protein is able to reproduce the experiments in silico. Subsequent Northern blot experiments revealed stable high-level ctc::lacZ mRNA concentrations after the induction of the σ(B) response. Therefore, we conclude that protein instability following σ(B) activation is the most likely explanation for the experimental observations. Our results thus support the idea that B. subtilis increases the cytoplasmic proteolytic degradation to adapt the proteome in face of environmental challenges following activation of the general stress response. The findings also have practical implications for the analysis of stress response dynamics using lacZ reporter gene fusions, a frequently used strategy for the σ(B) response.

Compartments (id, dimensions, size)
compartment compartment 3.0 1.0
Species (id, initial quantity, compartment)
IPTG IPTG 100.0 compartment (compartment)
lacz lacz 0.0 compartment (compartment)
sigb sigb 0.0 compartment (compartment)
x x 0.0 compartment (compartment)

Reactions (id, equation, then rate law)
v1 v1 IPTG = sigb

multiplier * IPTG * kbs - kbd * sigb
v2 v2 sigb = lacz

kzs * sigb - lacz * (kzd + kzx * x)
v3 v3 sigb = x

kxs * sigb - kxd * x

Global parameters

Id Value
kbd 0.0164812
kbs 100.0
kxd 0.00000000108559
kxs 0.0000000932517
kzd 0.000000134615
kzs 0.000000903538
kzx 0.00317772
multiplier 1.0

Local parameters

Id Value Reaction

Assignment rules

Rate rules

Algebraic rules

Trigger Assignments